MNXR204841: reaction in the MetaNetX namespace

Reaction: GDP (MNXM1103285) + alpha-L-fucose (MNXM1364298) = GDP-L-fucose (MNXM1364175) + Sialyl-3-paragloboside (MNXM1563890)
Not balanced or not checked.
Compounds:
- GDP (MNXM1103285; chebi:58189), C10H12N5O11P2, charge -3, SMILES NC1=NC2=C(N=CN2[C@@H]2O[C@H](COP(=O)([O-])OP(=O)([O-])[O-])[C@@H](O)[C@H]2O)C(=O)N1
- alpha-L-fucose (MNXM1364298; chebi:42548), C6H12O5, charge 0, SMILES C[C@@H]1O[C@@H](O)[C@@H](O)[C@H](O)[C@@H]1O
- GDP-L-fucose (MNXM1364175; chebi:17009), C16H25N5O15P2, charge 0, SMILES C[C@@H]1OC(OP(=O)(O)OP(=O)(O)OC[C@H]2O[C@@H](N3C=NC4=C3N=C(N)NC4=O)[C@H](O)[C@@H]2O)[C@@H](O)[C@H](O)[C@@H]1O
- Sialyl-3-paragloboside (MNXM1563890; vmhM:acngal14acglcgalgluside_hs), C56H95N3O31*, charge -1, SMILES [*]C(=O)N[C@@H](CO[C@@H]1O[C@H](CO)[C@@H](O[C@@H]2O[C@H](CO)[C@H](O)[C@H](O[C@@H]3O[C@H](CO)[C@@H](O[C@@H]4O[C@H](CO)[C@H](O)[C@H](O[C@]5(C(=O)[O-])C[C@H](O)[C@@H](NC(C)=O)C([C@H](O)[C@H](O)CO)O5)[C@H]4O)[C@H](O)[C@H]3NC(C)=O)[C@H]2O)[C@H](O)[C@H]1O)[C@H](O)/C=C/CCCCCCCCCCCCC

The same reaction in each source database:
- VMH FUT92g: GDP-L-fucose(2-) + Sialyl-3-paragloboside => h + GDP + IV3-a-NeuAc,III3-a-Fuc-nLc4Cer
- VMH HMR_0878: GDP-L-fucose(2-) + Sialyl-3-paragloboside => h + GDP + IV3-a-NeuAc,III3-a-Fuc-nLc4Cer
